Gestodene (USAN/INN)
KEGG drug D04316

Properties
- Formula: C21H26O2
- Exact mass: 310.1933
- Mol weight: 310.43

Efficacy
- Contraceptive, Progesterone receptor agonist

Targets
- NR3C3 (PGR)

Pathways of the targets
- Oocyte meiosis (hsa04114)
- Progesterone-mediated oocyte maturation (hsa04914)
- Estrogen signaling pathway (hsa04915)

Class
- Hormonal agent
- DG02004  Progesterone
- DG01666  Progesterone receptor agonist

Classification
- Drug groups > Hormonal agent > DG02004  Progesterone
- Drug groups > Hormonal agent > DG01666  Progesterone receptor agonist
- Target-based classification of drugs > Nuclear receptors > Estrogen like receptors > 3-Ketosteroid receptor > NR3C3 (PGR)

Comment
- Progestin

Cross-references
- CAS: 60282-87-3
- PubChem: 47206243
- LigandBox: D04316
- J-GLOBAL: J18.212E
